Ortholog: eyes absent homolog 1
KEGG ortholog K15616
Symbol: EYA1
EC: 3.1.3.48

Pathways
  Transcriptional misregulation in cancer (map05202)

Diseases
  Branchio-oto-renal syndrome (H00453)
  OFC syndrome (H02046)

Functional classification
  KEGG Orthology (KO) > Brite Hierarchies > Protein families: metabolism > Protein phosphatases and associated proteins
  Enzymes > 3. Hydrolases > 3.1  Acting on ester bonds > 3.1.3  Phosphoric-monoester hydrolases > 3.1.3.48  protein-tyrosine-phosphatase
  Protein phosphatases and associated proteins > HAD phosphatases > EYAs

Genes in model organisms
  Homo sapiens (human): EYA1
  Mus musculus (house mouse): Eya1
  Drosophila melanogaster (fruit fly): eya
  Caenorhabditis elegans (nematode): eya-1
  Arabidopsis thaliana (thale cress): EYA
  Rattus norvegicus (rat): Eya1
  Danio rerio (zebrafish): eya1
  Oryza sativa japonica (Japanese rice): OSEYA1

Cross-references
  GO: 0004725

References
  Christensen KL et al. The six family of homeobox genes in development and cancer. Adv Cancer Res 101:93-126 (2008) doi:10.1016/S0065-230X(08)00405-3
  Xu PX et al. Eya1-deficient mice lack ears and kidneys and show abnormal apoptosis of organ primordia. Nat Genet 23:113-7 (1999) doi:10.1038/12722
